cyclorphan
organism not stated, Comparative Toxicogenomics Database, MeSH C084603

Cyclorphan analog binds to protein:
- OPRK1 (PMID 10812979)

Cyclorphan binds to protein:
- OPRK1 (PMID 10812979)

Interactions in context:
- cyclorphan analog binds to and results in increased activity of OPRM1 protein (PMID 10812979)
- cyclorphan binds to and results in decreased activity of OPRM1 protein (PMID 10812979)
